FAISL
GO-CAM causal activity model. Organism: Homo sapiens.

Activities:
1. calcium-dependent cysteine-type endopeptidase inhibitor activity, enabled by URS000003F392_9606 [PMID 39287113]
   input: CAPN2 [PMID 39287113]
   occurs in: cytosol [PMID 39287113]
   part of: negative regulation of proteolysis (part of positive regulation of focal adhesion assembly) [PMID 39287113]
   directly negatively regulates (-) step 2 (CAPN2 calcium-dependent cysteine-type endopeptidase inhibitor activity) [PMID 39287113, PMID 39923231]
2. calcium-dependent cysteine-type endopeptidase inhibitor activity, enabled by CAPN2 [PMID 39287113]
   input: PTK2 [PMID 39287113]
   occurs in: cytosol [PMID 39287113]
   part of: negative regulation of focal adhesion assembly [PMID 39287113]
   directly negatively regulates (-) step 3 (PTK2 non-membrane spanning protein tyrosine kinase activity) [PMID 39287113]
3. non-membrane spanning protein tyrosine kinase activity, enabled by PTK2 [PMID 10655584]
   part of: positive regulation of focal adhesion assembly [PMID 39287113]

Gene products: CAPN2, PTK2, URS000003F392_9606